# Interleukin-12B homodimer

Organism: Homo sapiens
Source: CORUM
Cell line: COS cells
Purification: coimmunoprecipitation; molecular sieving
Reference: PMID 7527811

The authors demonstrated that when p40 (IL12B) is associated with a p35 (IL12A) subunit, the heterodimer acts as an agonist mediating biologic activity, and when p40 associates with another p40, the homodimer behaves as an antagonist in vitro.

Subunits (1):
- IL12B (interleukin 12B): Interleukin-12 subunit beta; 2 copies

Synonyms: IL-12 subunit p40 homodimer complex
Functions: immune response; cytokine-mediated signaling pathway; T cell differentiation; interleukin-12-mediated signaling pathway; receptor ligand activity
Drugs: Ustekinumab is a monoclonal antibody that binds to the p40 subunit (IL12B), which is common to IL-12 and IL-23. This prevents IL-12 and IL-23 from binding to the IL-12Rbeta1 (IL12RB1) receptor chain of IL-12 (IL-12Rbeta1/beta2) and IL-23 (IL-12Rbeta1/23R) receptor complexes on the surface of NK and T cells to block IL-12 and IL-23 signalling (PMID: 20691190; 22123062; 21747388). The binding to IL12A is only indirect. Tildrakizumab and guselkumab are a high-affinity antibodies that selectively target the p19 subunit of interleukin 23 (IL-23A) to block IL-23 signaling. Binding to IL12B is only indirect.
